Reaction: all-trans-beta-carotene + H(+) + O2 + NADPH = NADP(+) + beta-cryptoxanthin + H2O
Mass and charge balanced.

The same reaction in each source database:
- ModelSEED: NADPH + O2 + H+ + beta-Carotene = H2O + NADP + beta-Cryptoxanthin

Names: beta-carotene hydroxylase; R_BCAROH

Source identifiers: ModelSEED rxn34636
MetaNetX MNXR180671
